OptFlux repository model iRR1083: genome-scale metabolic model of Salmonella enterica subsp. enterica serovar Typhimurium str. LT2

The model has 1285 reactions, 1140 metabolites and 1083 genes. Metabolites by compartment: cytosol 744, extra_organism 396.

Subsystems (reactions, genes):
- Transport: 230, 216
- Exchange and demand reactions: 197, 0
- Cofactor and Prosthetic Group Biosynthesis: 154, 138
- Alternate Carbon Metabolism: 123, 119
- Nucleotide Salvage Pathways: 84, 41
- Cell Envelope Biosynthesis: 76, 89
- Arginine and Proline Metabolism: 46, 40
- Membrane Lipid Metabolism: 30, 22
- Purine and Pyrimidine Biosynthesis: 28, 24
- Oxidative phosphorylation: 25, 47
- Tyrosine  Tryptophan  and Phenylalanine Metabolism: 21, 26
- Oxidative Phosphorylation: 19, 52
- GlycolysisGluconeogenesis: 19, 24
- Amino acids and related molecules: 19, 6
- Valine  leucine  and isoleucine metabolism: 17, 20
- Threonine and Lysine Metabolism: 16, 19
- Unassigned: 14, 14
- Phospholipid Metabolism: 14, 14
- Citrate Cycle  TCA: 13, 27
- Cysteine Metabolism: 13, 15
- Alanine and Aspartate Metabolism: 13, 16
- Methionine Metabolism: 12, 12
- Histidine Metabolism: 12, 11
- Pentose Phosphate Cycle: 10, 16
- Glycine and Serine Metabolism: 9, 13
- Nucleotides and nucleic acids: 8, 2
- Putative Transporters: 8, 7
- Anaplerotic reactions: 8, 13
- Folate Metabolism: 7, 9
- Pyruvate metabolism: 6, 14
- Pyruvate Metabolism: 5, 15
- Nitrogen: 5, 5
- Other: 5, 5
- Glutamate Metabolism: 4, 7
- Glyoxylate Metabolism: 3, 7
- Methylglyoxal Metabolism: 3, 4
- Nucleotide Metabolism: 2, 3
- Putative: 2, 2
- Glutamine Metabolism: 2, 2
- Asparagine metabolism: 1, 1
- Phosphate and sulfur: 1, 1
- Reactions with no subsystem: 1, 0

Biomass reaction Salmonella biomass demand: 0.000188 1 2 diacylglycerol S typhimurium [cytosol] + 0.05 5 Methyltetrahydrofolate [cytosol] + 5e-05 Acetyl CoA [cytosol] + 0.748399 L Alanine [cytosol] + 0.001 AMP [cytosol] + 0.130805 L Arginine [cytosol] + 0.272689 L Asparagine [cytosol] + 0.374015 L Aspartate [cytosol] + 59.9643 ATP [cytosol] + 1.4e-05 Cardiolipin S typhimurium [cytosol] + 6e-06 Coenzyme A [cytosol] + 0.166895 CTP [cytosol] + 0.017197 L Cysteine [cytosol] + 0.026137 dATP [cytosol] + 0.028567 dCTP [cytosol] + 0.028567 dGTP [cytosol] + 0.026137 dTTP [cytosol] + 1e-05 FAD [cytosol] + 0.200228 L Glutamine [cytosol] + 0.256058 L Glutamate [cytosol] + 1.49896 Glycine [cytosol] + 0.027476 glycogen [cytosol] + 0.186332 GTP [cytosol] + 53.3039 H2O [cytosol] + 0.067143 L Histidine [cytosol] + 0.087361 L Isoleucine [cytosol] + 0.206491 L Leucine [cytosol] + 0.311404 L Lysine [cytosol] + 0.104726 L Methionine [cytosol] + 0.00215 Nicotinamide adenine dinucleotide [cytosol] + 5e-05 Nicotinamide adenine dinucleotide reduced [cytosol] + 0.00013 Nicotinamide adenine dinucleotide phosphate [cytosol] + 0.0004 Nicotinamide adenine dinucleotide phosphate reduced [cytosol] + 4e-06 Phosphatidate S typhimurium [cytosol] + 0.001531 Phosphatidylethanolamine S typhimurium [cytosol] + 0.049404 peptidoglycan subunit of Salmonella [cytosol] + 0.00042 Phosphatidylglycerol S typhimurium [cytosol] + 0.13874 L Phenylalanine [cytosol] + 0.256971 L Proline [cytosol] + 4e-06 Phosphatidylserine S typhimurium [cytosol] + 0.035 Putrescine [cytosol] + 0.317225 L Serine [cytosol] + 0.007 Spermidine [cytosol] + 3e-06 Succinyl CoA [cytosol] + 0.349831 L Threonine [cytosol] + 0.087887 L Tryptophan [cytosol] + 0.040246 L Tyrosine [cytosol] + 0.003 UDPglucose [cytosol] + 0.154549 UTP [cytosol] + 0.284577 L Valine [cytosol] + 0.000937 Lipopolysaccharide O5 Salmonella [extra_organism] => 59.81 ADP [cytosol] + 58.2669 H [cytosol] + 59.81 Phosphate [cytosol] + 0.771532 Diphosphate [cytosol]